RHEA:32155: S-adenosylmethionine:tRNA ribosyltransferase-isomerase (part 2 of 3)

- Edwardsiella ictaluri (strain 93-146): queA, S-adenosylmethionine:tRNA ribosyltransferase-isomerase (C5BCF6; by sequence model)
- Enterobacter sp. (strain 638): queA, S-adenosylmethionine:tRNA ribosyltransferase-isomerase (A4W778; by sequence model)
- Enterococcus faecalis (strain ATCC 700802 / V583): queA, S-adenosylmethionine:tRNA ribosyltransferase-isomerase (Q837H2; by sequence model)
- Erwinia tasmaniensis (strain DSM 17950 / CFBP 7177 / CIP 109463 / NCPPB 4357 / Et1/99): queA, S-adenosylmethionine:tRNA ribosyltransferase-isomerase (B2VHQ4; by sequence model)
- Erythrobacter litoralis (strain HTCC2594): queA, S-adenosylmethionine:tRNA ribosyltransferase-isomerase (Q2NAT1; by sequence model)
- Escherichia coli (strain 55989 / EAEC): queA, S-adenosylmethionine:tRNA ribosyltransferase-isomerase (B7L638; by sequence model)
- Escherichia coli (strain ATCC 8739 / DSM 1576 / NBRC 3972 / NCIMB 8545 / WDCM 00012 / Crooks): queA, S-adenosylmethionine:tRNA ribosyltransferase-isomerase (B1J044; by sequence model)
- Escherichia coli (strain K12 / DH10B): queA, S-adenosylmethionine:tRNA ribosyltransferase-isomerase (B1XEZ3; by sequence model)
- Escherichia coli (strain K12 / MC4100 / BW2952): queA, S-adenosylmethionine:tRNA ribosyltransferase-isomerase (C4ZTG2; by sequence model)
- Escherichia coli (strain SE11): queA, S-adenosylmethionine:tRNA ribosyltransferase-isomerase (B6HZK5; by sequence model)
- Escherichia coli (strain SMS-3-5 / SECEC): queA, S-adenosylmethionine:tRNA ribosyltransferase-isomerase (B1LJF3; by sequence model)
- Escherichia coli (strain UTI89 / UPEC): queA, S-adenosylmethionine:tRNA ribosyltransferase-isomerase (Q1RFD6; by sequence model)
- Escherichia coli O127:H6 (strain E2348/69 / EPEC): queA, S-adenosylmethionine:tRNA ribosyltransferase-isomerase (B7UJM8; by sequence model)
- Escherichia coli O139:H28 (strain E24377A / ETEC): queA, S-adenosylmethionine:tRNA ribosyltransferase-isomerase (A7ZIF7; by sequence model)
- Escherichia coli O157:H7: queA, S-adenosylmethionine:tRNA ribosyltransferase-isomerase (P0A7G0; by sequence model)
- Escherichia coli O157:H7 (strain EC4115 / EHEC): queA, S-adenosylmethionine:tRNA ribosyltransferase-isomerase (B5Z2W1; by sequence model)
- Escherichia coli O17:K52:H18 (strain UMN026 / ExPEC): queA, S-adenosylmethionine:tRNA ribosyltransferase-isomerase (B7N8V7; by sequence model)
- Escherichia coli O1:K1 / APEC: queA, S-adenosylmethionine:tRNA ribosyltransferase-isomerase (A1A875; by sequence model)
- Escherichia coli O45:K1 (strain S88 / ExPEC): queA, S-adenosylmethionine:tRNA ribosyltransferase-isomerase (B7MD63; by sequence model)
- Escherichia coli O6:H1 (strain CFT073 / ATCC 700928 / UPEC): queA, S-adenosylmethionine:tRNA ribosyltransferase-isomerase (Q8FKC5; by sequence model)
- Escherichia coli O6:K15:H31 (strain 536 / UPEC): queA, S-adenosylmethionine:tRNA ribosyltransferase-isomerase (Q0TKN6; by sequence model)
- Escherichia coli O7:K1 (strain IAI39 / ExPEC): queA, S-adenosylmethionine:tRNA ribosyltransferase-isomerase (B7NJ97; by sequence model)
- Escherichia coli O8 (strain IAI1): queA, S-adenosylmethionine:tRNA ribosyltransferase-isomerase (B7M3P4; by sequence model)
- Escherichia coli O81 (strain ED1a): queA, S-adenosylmethionine:tRNA ribosyltransferase-isomerase (B7MPG6; by sequence model)
- Escherichia coli O9:H4 (strain HS): queA, S-adenosylmethionine:tRNA ribosyltransferase-isomerase (A7ZX56; by sequence model)
- Escherichia fergusonii (strain ATCC 35469 / DSM 13698 / CCUG 18766 / IAM 14443 / JCM 21226 / LMG 7866 / NBRC 102419 / NCTC 12128 / CDC 0568-73): queA, S-adenosylmethionine:tRNA ribosyltransferase-isomerase (B7LMI2; by sequence model)
- Exiguobacterium artemiae (strain DSM 17290 / CCUG 55495 / CIP 109462 / JCM 13490 / 255-15) (Exiguobacterium sibiricum): queA, S-adenosylmethionine:tRNA ribosyltransferase-isomerase (B1YJR0; by sequence model)
- Finegoldia magna (strain ATCC 29328 / DSM 20472 / WAL 2508) (Peptostreptococcus magnus): queA, S-adenosylmethionine:tRNA ribosyltransferase-isomerase (B0S1J2; by sequence model)
- Flavobacterium johnsoniae (strain ATCC 17061 / DSM 2064 / JCM 8514 / BCRC 14874 / CCUG 350202 / NBRC 14942 / NCIMB 11054 / UW101) (Cytophaga johnsonae): queA, S-adenosylmethionine:tRNA ribosyltransferase-isomerase (A5FMM5; by sequence model)
- Flavobacterium psychrophilum (strain ATCC 49511 / DSM 21280 / CIP 103535 / JIP02/86): queA, S-adenosylmethionine:tRNA ribosyltransferase-isomerase (A6GW82; by sequence model)
- Francisella philomiragia subsp. philomiragia (strain ATCC 25017 / CCUG 19701 / FSC 153 / O#319-036): queA, S-adenosylmethionine:tRNA ribosyltransferase-isomerase (B0TYS6; by sequence model)
- Francisella tularensis subsp. holarctica (strain FTNF002-00 / FTA): queA, S-adenosylmethionine:tRNA ribosyltransferase-isomerase (A7NB92; by sequence model)
- Francisella tularensis subsp. holarctica (strain LVS): queA, S-adenosylmethionine:tRNA ribosyltransferase-isomerase (Q2A472; by sequence model)
- Francisella tularensis subsp. holarctica (strain OSU18): queA, S-adenosylmethionine:tRNA ribosyltransferase-isomerase (Q0BMK6; by sequence model)
- Francisella tularensis subsp. mediasiatica (strain FSC147): queA, S-adenosylmethionine:tRNA ribosyltransferase-isomerase (B2SG47; by sequence model)
- Francisella tularensis subsp. novicida (strain ATCC 15482 / CCUG 33449 / U112): queA, S-adenosylmethionine:tRNA ribosyltransferase-isomerase (A0Q7A0; by sequence model)
- Francisella tularensis subsp. tularensis (strain FSC 198): queA, S-adenosylmethionine:tRNA ribosyltransferase-isomerase (Q14H21; by sequence model)
- Francisella tularensis subsp. tularensis (strain SCHU S4 / Schu 4): queA, S-adenosylmethionine:tRNA ribosyltransferase-isomerase (Q5NFL9; by sequence model)
- Francisella tularensis subsp. tularensis (strain WY96-3418): queA, S-adenosylmethionine:tRNA ribosyltransferase-isomerase (A4IXG2; by sequence model)
- Fusobacterium nucleatum subsp. nucleatum (strain ATCC 25586 / DSM 15643 / BCRC 10681 / CIP 101130 / JCM 8532 / KCTC 2640 / LMG 13131 / VPI 4355): queA, S-adenosylmethionine:tRNA ribosyltransferase-isomerase (Q8R620; by sequence model)
- Geobacillus kaustophilus (strain HTA426): queA, S-adenosylmethionine:tRNA ribosyltransferase-isomerase (Q5KWR3; by sequence model)
- Geobacillus sp. (strain WCH70): queA, S-adenosylmethionine:tRNA ribosyltransferase-isomerase (C5D5E6; by sequence model)
- Geobacillus thermodenitrificans (strain NG80-2): queA, S-adenosylmethionine:tRNA ribosyltransferase-isomerase (A4IRB0; by sequence model)
- Geobacter metallireducens (strain ATCC 53774 / DSM 7210 / GS-15): queA, S-adenosylmethionine:tRNA ribosyltransferase-isomerase (Q39XD1; by sequence model)
- Geobacter sulfurreducens (strain ATCC 51573 / DSM 12127 / PCA): queA, S-adenosylmethionine:tRNA ribosyltransferase-isomerase (Q749X2; by sequence model)
- Geotalea daltonii (strain DSM 22248 / JCM 15807 / FRC-32) (Geobacter daltonii): queA, S-adenosylmethionine:tRNA ribosyltransferase-isomerase (B9M5N6; by sequence model)
- Geotalea uraniireducens (strain Rf4) (Geobacter uraniireducens): queA, S-adenosylmethionine:tRNA ribosyltransferase-isomerase (A5GEQ5; by sequence model)
- Gillisella ampelina (strain ATCC BAA-846 / DSM 112012 / S4) (Agrobacterium vitis): queA, S-adenosylmethionine:tRNA ribosyltransferase-isomerase (B9JWX0; by sequence model)
- Glaesserella parasuis serovar 5 (strain SH0165) (Haemophilus parasuis): queA, S-adenosylmethionine:tRNA ribosyltransferase-isomerase (B8F4R5; by sequence model)
- Gloeobacter violaceus (strain ATCC 29082 / PCC 7421): queA, S-adenosylmethionine:tRNA ribosyltransferase-isomerase (Q7NFD9; by sequence model)
- Gluconacetobacter diazotrophicus (strain ATCC 49037 / DSM 5601 / CCUG 37298 / CIP 103539 / LMG 7603 / PAl5): queA, S-adenosylmethionine:tRNA ribosyltransferase-isomerase (A9HBI8; by sequence model)
- Gluconobacter oxydans (strain 621H) (Gluconobacter suboxydans): queA, S-adenosylmethionine:tRNA ribosyltransferase-isomerase (Q5FR06; by sequence model)
- Haemophilus ducreyi (strain 35000HP / ATCC 700724): queA, S-adenosylmethionine:tRNA ribosyltransferase-isomerase (Q7VLY1; by sequence model)
- Haemophilus influenzae (strain 86-028NP): queA, S-adenosylmethionine:tRNA ribosyltransferase-isomerase (Q4QNU2; by sequence model)
- Haemophilus influenzae (strain ATCC 51907 / DSM 11121 / KW20 / Rd): queA, S-adenosylmethionine:tRNA ribosyltransferase-isomerase (P44595; by sequence model)
- Haemophilus influenzae (strain PittEE): queA, S-adenosylmethionine:tRNA ribosyltransferase-isomerase (A5UAP2; by sequence model)
- Haemophilus influenzae (strain PittGG): queA, S-adenosylmethionine:tRNA ribosyltransferase-isomerase (A5UG48; by sequence model)
- Hahella chejuensis (strain KCTC 2396): queA, S-adenosylmethionine:tRNA ribosyltransferase-isomerase (Q2SDV0; by sequence model)
- Halalkalibacterium halodurans (strain ATCC BAA-125 / DSM 18197 / FERM 7344 / JCM 9153 / C-125) (Bacillus halodurans): queA, S-adenosylmethionine:tRNA ribosyltransferase-isomerase (Q9KDI6; by sequence model)
- Halothermothrix orenii (strain H 168 / OCM 544 / DSM 9562): queA, S-adenosylmethionine:tRNA ribosyltransferase-isomerase (B8CXG1; by sequence model)
- Hamiltonella defensa subsp. Acyrthosiphon pisum (strain 5AT): queA, S-adenosylmethionine:tRNA ribosyltransferase-isomerase (C4K8M4; by sequence model)
- Helicobacter acinonychis (strain Sheeba): queA, S-adenosylmethionine:tRNA ribosyltransferase-isomerase (Q17WP4; by sequence model)
- Helicobacter hepaticus (strain ATCC 51449 / 3B1): queA, S-adenosylmethionine:tRNA ribosyltransferase-isomerase (Q7VG37; by sequence model)
- Helicobacter pylori (strain ATCC 700392 / 26695) (Campylobacter pylori): queA, S-adenosylmethionine:tRNA ribosyltransferase-isomerase (O25702; by sequence model)
- Helicobacter pylori (strain DSM 105292 / G27): queA, S-adenosylmethionine:tRNA ribosyltransferase-isomerase (B5ZAF2; by sequence model)
- Helicobacter pylori (strain HPAG1): queA, S-adenosylmethionine:tRNA ribosyltransferase-isomerase (Q1CUC0; by sequence model)
- Helicobacter pylori (strain J99 / ATCC 700824) (Campylobacter pylori J99): queA, S-adenosylmethionine:tRNA ribosyltransferase-isomerase (Q9ZM60; by sequence model)
- Helicobacter pylori (strain P12): queA, S-adenosylmethionine:tRNA ribosyltransferase-isomerase (B6JKW1; by sequence model)
- Helicobacter pylori (strain Shi470): queA, S-adenosylmethionine:tRNA ribosyltransferase-isomerase (B2USM0; by sequence model)
- Heliobacterium modesticaldum (strain ATCC 51547 / Ice1): queA, S-adenosylmethionine:tRNA ribosyltransferase-isomerase (B0TF76; by sequence model)
- Herminiimonas arsenicoxydans: queA, S-adenosylmethionine:tRNA ribosyltransferase-isomerase (A4G1Z2; by sequence model)
- Histophilus somni (strain 129Pt) (Haemophilus somnus): queA, S-adenosylmethionine:tRNA ribosyltransferase-isomerase (Q0I4R7; by sequence model)
- Histophilus somni (strain 2336) (Haemophilus somnus): queA, S-adenosylmethionine:tRNA ribosyltransferase-isomerase (B0UWJ9; by sequence model)
- Hydrogenobaculum sp. (strain Y04AAS1): queA, S-adenosylmethionine:tRNA ribosyltransferase-isomerase (B4U7T2; by sequence model)
- Hydrogenovibrio crunogenus (strain DSM 25203 / XCL-2) (Thiomicrospira crunogena): queA, S-adenosylmethionine:tRNA ribosyltransferase-isomerase (Q31FZ4; by sequence model)
- Hyphomonas neptunium (strain ATCC 15444): queA, S-adenosylmethionine:tRNA ribosyltransferase-isomerase (Q0BYK7; by sequence model)
- Idiomarina loihiensis (strain ATCC BAA-735 / DSM 15497 / L2-TR): queA, S-adenosylmethionine:tRNA ribosyltransferase-isomerase (Q5QVL1; by sequence model)
- Jannaschia sp. (strain CCS1): queA, S-adenosylmethionine:tRNA ribosyltransferase-isomerase (Q28RM8; by sequence model)
- Janthinobacterium sp. (strain Marseille) (Minibacterium massiliensis): queA, S-adenosylmethionine:tRNA ribosyltransferase-isomerase (A6SUU3; by sequence model)
- Klebsiella pneumoniae subsp. pneumoniae (strain ATCC 700721 / MGH 78578): queA, S-adenosylmethionine:tRNA ribosyltransferase-isomerase (A6T5D7; by sequence model)
- Klebsiella variicola (strain 342) (Klebsiella pneumoniae): queA, S-adenosylmethionine:tRNA ribosyltransferase-isomerase (B5Y0Y7; by sequence model)
- Lachnoclostridium phytofermentans (strain ATCC 700394 / DSM 18823 / ISDg) (Clostridium phytofermentans): queA, S-adenosylmethionine:tRNA ribosyltransferase-isomerase (A9KK69; by sequence model)
- Lactiplantibacillus plantarum (strain ATCC BAA-793 / NCIMB 8826 / WCFS1) (Lactobacillus plantarum): queA, S-adenosylmethionine:tRNA ribosyltransferase-isomerase (Q88V04; by sequence model)
- Lactococcus lactis subsp. cremoris (strain MG1363): queA, S-adenosylmethionine:tRNA ribosyltransferase-isomerase (A2RJR5; by sequence model)
- Lactococcus lactis subsp. lactis (strain IL1403) (Streptococcus lactis): queA, S-adenosylmethionine:tRNA ribosyltransferase-isomerase (Q9CFA6; by sequence model)
- Latilactobacillus sakei subsp. sakei (strain 23K) (Lactobacillus sakei subsp. sakei): queA, S-adenosylmethionine:tRNA ribosyltransferase-isomerase (Q38YQ8; by sequence model)
- Legionella pneumophila (strain Corby): queA, S-adenosylmethionine:tRNA ribosyltransferase-isomerase (A5IDI6; by sequence model)
- Legionella pneumophila (strain Lens): queA, S-adenosylmethionine:tRNA ribosyltransferase-isomerase (Q5WV37; by sequence model)
- Legionella pneumophila (strain Paris): queA, S-adenosylmethionine:tRNA ribosyltransferase-isomerase (Q5X3P9; by sequence model)
- Legionella pneumophila subsp. pneumophila (strain Philadelphia 1 / ATCC 33152 / DSM 7513): queA, S-adenosylmethionine:tRNA ribosyltransferase-isomerase (Q5ZU04; by sequence model)
- Levilactobacillus brevis (strain ATCC 367 / BCRC 12310 / CIP 105137 / JCM 1170 / LMG 11437 / NCIMB 947 / NCTC 947) (Lactobacillus brevis): queA, S-adenosylmethionine:tRNA ribosyltransferase-isomerase (Q03R37; by sequence model)
- Listeria innocua serovar 6a (strain ATCC BAA-680 / CLIP 11262): queA, S-adenosylmethionine:tRNA ribosyltransferase-isomerase (Q92BI3; by sequence model)
- Listeria monocytogenes serotype 4a (strain HCC23): queA, S-adenosylmethionine:tRNA ribosyltransferase-isomerase (B8DHL7; by sequence model)
- Listeria monocytogenes serotype 4b (strain CLIP80459): queA, S-adenosylmethionine:tRNA ribosyltransferase-isomerase (C1KVH8; by sequence model)
- Listeria monocytogenes serotype 4b (strain F2365): queA, S-adenosylmethionine:tRNA ribosyltransferase-isomerase (Q71ZD9; by sequence model)
- Listeria monocytogenes serovar 1/2a (strain ATCC BAA-679 / EGD-e): queA, S-adenosylmethionine:tRNA ribosyltransferase-isomerase (Q8Y6Z9; by sequence model)
- Listeria welshimeri serovar 6b (strain ATCC 35897 / DSM 20650 / CCUG 15529 / CIP 8149 / NCTC 11857 / SLCC 5334 / V8): queA, S-adenosylmethionine:tRNA ribosyltransferase-isomerase (A0AIY0; by sequence model)
- Lysinibacillus sphaericus (strain C3-41): queA, S-adenosylmethionine:tRNA ribosyltransferase-isomerase (B1HVA2; by sequence model)
- Macrococcoides caseolyticum (strain JCSC5402) (Macrococcus caseolyticus): queA, S-adenosylmethionine:tRNA ribosyltransferase-isomerase (B9E717; by sequence model)
- Magnetococcus marinus (strain ATCC BAA-1437 / JCM 17883 / MC-1): queA, S-adenosylmethionine:tRNA ribosyltransferase-isomerase (A0L579; by sequence model)
- Mannheimia succiniciproducens (strain KCTC 0769BP / MBEL55E): queA, S-adenosylmethionine:tRNA ribosyltransferase-isomerase (Q65S95; by sequence model)
- Maricaulis maris (strain MCS10) (Caulobacter maris): queA, S-adenosylmethionine:tRNA ribosyltransferase-isomerase (Q0ANH8; by sequence model)
- Marinobacter nauticus (strain ATCC 700491 / DSM 11845 / VT8) (Marinobacter aquaeolei): queA, S-adenosylmethionine:tRNA ribosyltransferase-isomerase (A1TZN6; by sequence model)
- Marinomonas sp. (strain MWYL1): queA, S-adenosylmethionine:tRNA ribosyltransferase-isomerase (A6VYN2; by sequence model)
- Mesorhizobium japonicum (strain LMG 29417 / CECT 9101 / MAFF 303099) (Mesorhizobium loti (strain MAFF 303099)): queA, S-adenosylmethionine:tRNA ribosyltransferase-isomerase (Q98M55; by sequence model)
- Methylobacterium radiotolerans (strain ATCC 27329 / DSM 1819 / JCM 2831 / NBRC 15690 / NCIMB 10815 / 0-1): queA, S-adenosylmethionine:tRNA ribosyltransferase-isomerase (B1M584; by sequence model)
- Methylobacterium sp. (strain 4-46): queA, S-adenosylmethionine:tRNA ribosyltransferase-isomerase (B0U9V5; by sequence model)
- Methylocella silvestris (strain DSM 15510 / CIP 108128 / LMG 27833 / NCIMB 13906 / BL2): queA, S-adenosylmethionine:tRNA ribosyltransferase-isomerase (B8EIV1; by sequence model)
- Methylococcus capsulatus (strain ATCC 33009 / NCIMB 11132 / Bath): queA, S-adenosylmethionine:tRNA ribosyltransferase-isomerase (Q60AZ8; by sequence model)
- Methylorubrum extorquens (strain CM4 / NCIMB 13688) (Methylobacterium extorquens): queA, S-adenosylmethionine:tRNA ribosyltransferase-isomerase (B7KTS1; by sequence model)
- Methylorubrum extorquens (strain PA1) (Methylobacterium extorquens): queA, S-adenosylmethionine:tRNA ribosyltransferase-isomerase (A9VX03; by sequence model)
- Methylorubrum populi (strain ATCC BAA-705 / NCIMB 13946 / BJ001) (Methylobacterium populi): queA, S-adenosylmethionine:tRNA ribosyltransferase-isomerase (B1ZIL2; by sequence model)
- Moorella thermoacetica (strain ATCC 39073 / JCM 9320): queA, S-adenosylmethionine:tRNA ribosyltransferase-isomerase (Q2RHU2; by sequence model)
- Natranaerobius thermophilus (strain ATCC BAA-1301 / DSM 18059 / JW/NM-WN-LF): queA, S-adenosylmethionine:tRNA ribosyltransferase-isomerase (B2A5L1; by sequence model)
- Neisseria gonorrhoeae (strain ATCC 700825 / FA 1090): queA, S-adenosylmethionine:tRNA ribosyltransferase-isomerase (Q5FAH3; by sequence model)
- Neisseria meningitidis serogroup A / serotype 4A (strain DSM 15465 / Z2491): queA, S-adenosylmethionine:tRNA ribosyltransferase-isomerase (Q9JW05; by sequence model)
- Neisseria meningitidis serogroup B (strain ATCC BAA-335 / MC58): queA, S-adenosylmethionine:tRNA ribosyltransferase-isomerase (Q9JXW4; by sequence model)
- Neisseria meningitidis serogroup C (strain 053442): queA, S-adenosylmethionine:tRNA ribosyltransferase-isomerase (A9M1H2; by sequence model)
- Nitratidesulfovibrio vulgaris (strain ATCC 29579 / DSM 644 / CCUG 34227 / NCIMB 8303 / VKM B-1760 / Hildenborough) (Desulfovibrio vulgaris): queA, S-adenosylmethionine:tRNA ribosyltransferase-isomerase (Q725S3; by sequence model)
- Nitratidesulfovibrio vulgaris (strain DP4) (Desulfovibrio vulgaris): queA, S-adenosylmethionine:tRNA ribosyltransferase-isomerase (A1V9F1; by sequence model)
- Nitratiruptor sp. (strain SB155-2): queA, S-adenosylmethionine:tRNA ribosyltransferase-isomerase (A6Q446; by sequence model)
- Nitrobacter winogradskyi (strain ATCC 25391 / DSM 10237 / CIP 104748 / NCIMB 11846 / Nb-255): queA, S-adenosylmethionine:tRNA ribosyltransferase-isomerase (Q3SRN4; by sequence model)
- Nitrosococcus oceani (strain ATCC 19707 / BCRC 17464 / JCM 30415 / NCIMB 11848 / C-107): queA, S-adenosylmethionine:tRNA ribosyltransferase-isomerase (Q3JAM9; by sequence model)
- Nitrosomonas europaea (strain ATCC 19718 / CIP 103999 / KCTC 2705 / NBRC 14298): queA, S-adenosylmethionine:tRNA ribosyltransferase-isomerase (Q82VF1; by sequence model)
- Nitrosomonas eutropha (strain DSM 101675 / C91 / Nm57): queA, S-adenosylmethionine:tRNA ribosyltransferase-isomerase (Q0AG56; by sequence model)
- Nitrosospira multiformis (strain ATCC 25196 / NCIMB 11849 / C 71): queA, S-adenosylmethionine:tRNA ribosyltransferase-isomerase (Q2Y6A2; by sequence model)
- Nostoc sp. (strain PCC 7120 / SAG 25.82 / UTEX 2576): queA, S-adenosylmethionine:tRNA ribosyltransferase-isomerase (Q8YW18; by sequence model)
- Novosphingobium aromaticivorans (strain ATCC 700278 / DSM 12444 / CCUG 56034 / CIP 105152 / NBRC 16084 / F199): queA, S-adenosylmethionine:tRNA ribosyltransferase-isomerase (Q2G636; by sequence model)
- Oceanobacillus iheyensis (strain DSM 14371 / CIP 107618 / JCM 11309 / KCTC 3954 / HTE831): queA, S-adenosylmethionine:tRNA ribosyltransferase-isomerase (Q8EPQ8; by sequence model)
- Oleidesulfovibrio alaskensis (strain ATCC BAA-1058 / DSM 17464 / G20) (Desulfovibrio alaskensis): queA, S-adenosylmethionine:tRNA ribosyltransferase-isomerase (Q317N3; by sequence model)
- Parabacteroides distasonis (strain ATCC 8503 / DSM 20701 / CIP 104284 / JCM 5825 / NCTC 11152): queA, S-adenosylmethionine:tRNA ribosyltransferase-isomerase (A6LEL6; by sequence model)
- Paraburkholderia phymatum (strain DSM 17167 / CIP 108236 / LMG 21445 / STM815) (Burkholderia phymatum): queA, S-adenosylmethionine:tRNA ribosyltransferase-isomerase (B2JGG8; by sequence model)
- Paraburkholderia phytofirmans (strain DSM 17436 / LMG 22146 / PsJN) (Burkholderia phytofirmans): queA, S-adenosylmethionine:tRNA ribosyltransferase-isomerase (B2SX83; by sequence model)
- Paraburkholderia xenovorans (strain LB400): queA, S-adenosylmethionine:tRNA ribosyltransferase-isomerase (Q145H9; by sequence model)
- Parasynechococcus marenigrum (strain WH8102): queA, S-adenosylmethionine:tRNA ribosyltransferase-isomerase (Q7U8E8; by sequence model)
- Parvibaculum lavamentivorans (strain DS-1 / DSM 13023 / NCIMB 13966): queA, S-adenosylmethionine:tRNA ribosyltransferase-isomerase (A7HXM7; by sequence model)
- Pasteurella multocida (strain Pm70): queA, S-adenosylmethionine:tRNA ribosyltransferase-isomerase (P57832; by sequence model)
- Pectobacterium atrosepticum (strain SCRI 1043 / ATCC BAA-672) (Erwinia carotovora subsp. atroseptica): queA, S-adenosylmethionine:tRNA ribosyltransferase-isomerase (Q6D856; by sequence model)
- Pectobacterium carotovorum subsp. carotovorum (strain PC1): queA, S-adenosylmethionine:tRNA ribosyltransferase-isomerase (C6DB25; by sequence model)
- Pediococcus pentosaceus (strain ATCC 25745 / CCUG 21536 / LMG 10740 / 183-1w): queA, S-adenosylmethionine:tRNA ribosyltransferase-isomerase (Q03ER1; by sequence model)
- Pelobacter propionicus (strain DSM 2379 / NBRC 103807 / OttBd1): queA, S-adenosylmethionine:tRNA ribosyltransferase-isomerase (A1APZ3; by sequence model)
- Pelodictyon phaeoclathratiforme (strain DSM 5477 / BU-1): queA, S-adenosylmethionine:tRNA ribosyltransferase-isomerase (B4SEZ1; by sequence model)
- Pelotomaculum thermopropionicum (strain DSM 13744 / JCM 10971 / SI): queA, S-adenosylmethionine:tRNA ribosyltransferase-isomerase (A5D3G5; by sequence model)
- Phenylobacterium zucineum (strain HLK1): queA, S-adenosylmethionine:tRNA ribosyltransferase-isomerase (B4R9Q3; by sequence model)
- Phocaeicola vulgatus (strain ATCC 8482 / DSM 1447 / JCM 5826 / CCUG 4940 / NBRC 14291 / NCTC 11154) (Bacteroides vulgatus): queA, S-adenosylmethionine:tRNA ribosyltransferase-isomerase (A6KZK0; by sequence model)
- Photobacterium profundum (strain SS9): queA, S-adenosylmethionine:tRNA ribosyltransferase-isomerase (Q6LU70; by sequence model)
- Photorhabdus laumondii subsp. laumondii (strain DSM 15139 / CIP 105565 / TT01) (Photorhabdus luminescens subsp. laumondii): queA, S-adenosylmethionine:tRNA ribosyltransferase-isomerase (Q7N0I3; by sequence model)
- Polynucleobacter asymbioticus (strain DSM 18221 / CIP 109841 / QLW-P1DMWA-1) (Polynucleobacter necessarius subsp. asymbioticus): queA, S-adenosylmethionine:tRNA ribosyltransferase-isomerase (A4SZT7; by sequence model)
- Polynucleobacter necessarius subsp. necessarius (strain STIR1): queA, S-adenosylmethionine:tRNA ribosyltransferase-isomerase (B1XRV8; by sequence model)
- Prochlorococcus marinus (strain AS9601): queA, S-adenosylmethionine:tRNA ribosyltransferase-isomerase (A2BPN3; by sequence model)
- Prochlorococcus marinus (strain MIT 9211): queA, S-adenosylmethionine:tRNA ribosyltransferase-isomerase (A9BE25; by sequence model)
- Prochlorococcus marinus (strain MIT 9215): queA, S-adenosylmethionine:tRNA ribosyltransferase-isomerase (A8G3B7; by sequence model)
- Prochlorococcus marinus (strain MIT 9301): queA, S-adenosylmethionine:tRNA ribosyltransferase-isomerase (A3PBC3; by sequence model)
- Prochlorococcus marinus (strain MIT 9303): queA, S-adenosylmethionine:tRNA ribosyltransferase-isomerase (A2CBJ6; by sequence model)
- Prochlorococcus marinus (strain MIT 9312): queA, S-adenosylmethionine:tRNA ribosyltransferase-isomerase (Q31CD3; by sequence model)
- Prochlorococcus marinus (strain MIT 9313): queA, S-adenosylmethionine:tRNA ribosyltransferase-isomerase (Q7V8V2; by sequence model)
- Prochlorococcus marinus (strain MIT 9515): queA, S-adenosylmethionine:tRNA ribosyltransferase-isomerase (A2BV65; by sequence model)
- Prochlorococcus marinus (strain NATL1A): queA, S-adenosylmethionine:tRNA ribosyltransferase-isomerase (A2C0L1; by sequence model)
- Prochlorococcus marinus (strain NATL2A): queA, S-adenosylmethionine:tRNA ribosyltransferase-isomerase (Q46H06; by sequence model)
- Prochlorococcus marinus (strain SARG / CCMP1375 / SS120): queA, S-adenosylmethionine:tRNA ribosyltransferase-isomerase (Q7VDH4; by sequence model)
- Prochlorococcus marinus subsp. pastoris (strain CCMP1986 / NIES-2087 / MED4): queA, S-adenosylmethionine:tRNA ribosyltransferase-isomerase (Q7V2R3)
- Proteus mirabilis (strain HI4320): queA, S-adenosylmethionine:tRNA ribosyltransferase-isomerase (B4EU12; by sequence model)
- Pseudoalteromonas atlantica (strain T6c / ATCC BAA-1087): queA, S-adenosylmethionine:tRNA ribosyltransferase-isomerase (Q15WI5; by sequence model)
- Pseudoalteromonas translucida (strain TAC 125): queA, S-adenosylmethionine:tRNA ribosyltransferase-isomerase (Q3ILB9; by sequence model)
- Pseudomonas aeruginosa (strain ATCC 15692 / DSM 22644 / CIP 104116 / JCM 14847 / LMG 12228 / 1C / PRS 101 / PAO1): queA, S-adenosylmethionine:tRNA ribosyltransferase-isomerase (Q9HXH8; by sequence model)
- Pseudomonas aeruginosa (strain LESB58): queA, S-adenosylmethionine:tRNA ribosyltransferase-isomerase (B7UVU3; by sequence model)
- Pseudomonas aeruginosa (strain UCBPP-PA14): queA, S-adenosylmethionine:tRNA ribosyltransferase-isomerase (Q02RX8; by sequence model)
- Pseudomonas entomophila (strain DSM 28517 / CCUG 61470 / CECT 7985 / L48): queA, S-adenosylmethionine:tRNA ribosyltransferase-isomerase (Q1IEK2; by sequence model)
- Pseudomonas fluorescens (strain ATCC BAA-477 / NRRL B-23932 / Pf-5): queA, S-adenosylmethionine:tRNA ribosyltransferase-isomerase (Q4K6S8; by sequence model)
- Pseudomonas fluorescens (strain Pf0-1): queA, S-adenosylmethionine:tRNA ribosyltransferase-isomerase (Q3K795; by sequence model)
- Pseudomonas fluorescens (strain SBW25): queA, S-adenosylmethionine:tRNA ribosyltransferase-isomerase (C3K1N5; by sequence model)
- Pseudomonas paraeruginosa (strain DSM 24068 / PA7) (Pseudomonas aeruginosa (strain PA7)): queA, S-adenosylmethionine:tRNA ribosyltransferase-isomerase (A6V0T8; by sequence model)
- Pseudomonas putida (strain ATCC 47054 / DSM 6125 / CFBP 8728 / NCIMB 11950 / KT2440): queA, S-adenosylmethionine:tRNA ribosyltransferase-isomerase (Q88PL8; by sequence model)
- Pseudomonas putida (strain ATCC 700007 / DSM 6899 / JCM 31910 / BCRC 17059 / LMG 24140 / F1): queA, S-adenosylmethionine:tRNA ribosyltransferase-isomerase (A5VYR4; by sequence model)
- Pseudomonas putida (strain GB-1): queA, S-adenosylmethionine:tRNA ribosyltransferase-isomerase (B0KPG6; by sequence model)
- Pseudomonas putida (strain W619): queA, S-adenosylmethionine:tRNA ribosyltransferase-isomerase (B1JDS3; by sequence model)
- Pseudomonas savastanoi pv. phaseolicola (strain 1448A / Race 6) (Pseudomonas syringae pv. phaseolicola (strain 1448A / Race 6)): queA, S-adenosylmethionine:tRNA ribosyltransferase-isomerase (Q48M15; by sequence model)
